Caption: The metabolic pathway designed for the production of β-alanine. The structure of the expression vector pET24a-panD-AspDH is shown beside the metabolic pathway. GLY: glycerol, G3P: glyceraldehyde-3-P, PEP: phosphoenolpyruvic acid, PYR: pyruvate, OAA: oxaloacetic acid, ASP: aspartic acid, BALA: β-alanine.
Paper: Novel Mode Engineering for β-Alanine Production in Escherichia coli with the Guide of Adaptive Laboratory Evolution. Jian Xu, et al. Microorganisms. 2021 Mar;9(3):600. PMC8000549, F1
Pathway figure: Metabolic pathway designed for the production of Beta-alanine
